# Npc2a, Niemann-Pick type C-2a (Drosophila melanogaster)

Lipid-related gene in the LIPID MAPS Proteome Database (LMP009132). Gene ID 33374. UniProt Q9VQ62.

Synonyms: BcDNA:GH22047; BcDNA:RH53228; BEST:GH08376; CG7291; CT22505; Dmel\CG7291; DmML3; dnpc2a; NPC2; npc2a
Alternate names: CG7291-PA; Niemann-Pick type C-2; Niemann-Pick type C-2a; Npc2a-PA; epididymal secretory protein
Map Location: 22B8-22B8
Disruption Phenotype: Abnormal sterol distribution in many cells, also lower than normal ecdysteroid levels. Npc2a and Npc2b double mutants undergo apoptotic neurodegeneration. {ECO:0000269 PubMed:17804599}.
Function: Functions redundantly with Npc2b in regulating sterol homeostasis and ecdysteroid biosynthesis, probably by controlling the availability of sterol substrate. {ECO:0000269 PubMed:17804599}.
Similarity: Belongs to the NPC2 family. {ECO:0000305}.
Subcellular Location: Secreted {ECO:0000305}.
Tissue Specificity: Broadly expressed with a higher level of expression in many tissues, including midgut, salivary gland and ventral nerve cord. {ECO:0000269 PubMed:17804599}.
KEGG pathways: Lysosome
GO function: lipid antigen binding (IDA); lipopolysaccharide binding (IDA); lipoteichoic acid binding (IDA); peptidoglycan binding (IDA)
GO process: ecdysteroid biosynthetic process (IGI); peptidoglycan recognition protein signaling pathway (IMP); sterol homeostasis (IMP); sterol transport (IMP); synaptic target recognition (IMP)
GO component: extracellular space (IDA)
Domains: Immunoglobulin E-set; MD-2-related lipid-recognition domain